Thiamine diphosphate biosynthesis in Ureaplasma urealyticum serovar 10 (strain ATCC 33699 / Western)

Class: Cofactor biosynthesis

Member: Probable tRNA sulfurtransferase, gene thiI (UUR10_0463), UniProt B5ZBR5, EC 2.8.1.4
  [ThiI sulfur-carrier protein]-S-sulfanyl-L-cysteine + a uridine in tRNA + 2 reduced [2Fe-2S]-[ferredoxin] + ATP + H(+) = [ThiI sulfur-carrier protein]-L-cysteine + a 4-thiouridine in tRNA + 2 oxidized [2Fe-2S]-[ferredoxin] + AMP + diphosphate [RHEA:24176]
  [ThiS sulfur-carrier protein]-C-terminal Gly-Gly-AMP + S-sulfanyl-L-cysteinyl-[cysteine desulfurase] + AH2 = [ThiS sulfur-carrier protein]-C-terminal-Gly-aminoethanethioate + L-cysteinyl-[cysteine desulfurase] + A + AMP + 2 H(+) [RHEA:43340]
  Location: Cytoplasm
  Function: Catalyzes the ATP-dependent transfer of a sulfur to tRNA to produce 4-thiouridine in position 8 of tRNAs, which functions as a near-UV photosensor. Also catalyzes the transfer of sulfur to the sulfur carrier protein ThiS, forming ThiS-thiocarboxylate. This is a step in the synthesis of thiazole, in the thiamine biosynthesis pathway. The sulfur is donated as persulfide by IscS.
  Evidence for the pathway: by sequence model
